Galantamine
Cavia porcellus, Comparative Toxicogenomics Database, MeSH D005702

Galantamine results in decreased activity of protein:
- ACHE (PMID 16914529)

Interactions in context:
- [Galantamine results in decreased activity of ACHE protein] which results in decreased susceptibility to Paraoxon (PMID 16914529)
- [Galantamine results in decreased activity of ACHE protein] which results in decreased susceptibility to Sarin (PMID 16914529)
- [Galantamine results in decreased activity of ACHE protein] which results in decreased susceptibility to Soman (PMID 16914529)
